Organisms with evidence: Escherichia coli str. K-12 substr. MG1655
Source: MetaCyc

Reactions in order:
1. L-threonine + NAD+ => L-2-amino-3-oxobutanoate + NADH + H+ (EC 1.1.1.103)
   enzyme: L-threonine dehydrogenase [Escherichia coli], encoded by yiaY (b3589), tdh (b3616); located in cytosol
2. L-2-amino-3-oxobutanoate + H+ => aminoacetone + CO2 (spontaneous)
3. H+ + aminoacetone + NADH => (R)-1-aminopropan-2-ol + NAD+ (EC 1.1.1.75)
   enzyme: D-aminopropanol dehydrogenase [Escherichia coli], encoded by gldA (b3945); inhibited by Zn2+, Cu2+, Mn2+, Fe2+, Ni2+, Hg2+, Co2+; located in cytosol
4. (R)-1-aminopropan-2-ol + ATP => H+ + (R)-1-amino-2-propanol O-2-phosphate + ADP
   no enzyme is linked to this step in the database

Genes (3): yiaY, tdh, gldA

This is the pathway aminopropanol phosphate biosynthesis II

Identifier: PWY-7378
Synonyms: (R)-1-amino-2-propanol O-2-phosphate biosynthesis II
Pathway class: Aminopropanol Phosphate Biosynthesis
Expected taxonomic range: Bacteria
